A biochemical reaction

## Equation
UDP-apiose + Apigenin 7-O-beta-D-glucoside <=> UDP + Apigenin 7-O-[beta-D-apiosyl-(1->2)-beta-D-glucoside]

## Compounds
  UDP (C00015, C9H14N2O12P2)
  UDP-apiose (C01623, C14H22N2O16P2)
  Apigenin 7-O-beta-D-glucoside (C04608, C21H20O10)
  Apigenin 7-O-[beta-D-apiosyl-(1->2)-beta-D-glucoside] (C04858, C26H28O14)

## Substrate-product pairs
  UDP / UDP-apiose (RC00005)
  Apigenin 7-O-beta-D-glucoside / Apigenin 7-O-[beta-D-apiosyl-(1->2)-beta-D-glucoside] (RC00049)

## Pathways
  Flavone and flavonol biosynthesis (map00944)

This reaction is UDP-apiose:apigenin 7-O-beta-D-glucoside 2''-O-beta-D-apiofuranosyltransferase.
KEGG reaction R04526

## Enzymes
  flavone apiosyltransferase (EC 2.4.2.25)

## Comment
  flavone apiosyltransferase

## Cross-references
  RHEA: 19156
